Olfr356 (MGI:MGI:3030190)
Organism: Mus musculus
Type: Gene Ontology causal activity model

Annotated activities:
- Or1ak2 acts causally upstream of or within G protein-coupled receptor signaling pathway [sequence alignment: PMID 14611657]
- Or1ak2 acts causally upstream of or within sensory perception of smell [sequence alignment: PMID 14611657]
- Or1ak2 has olfactory receptor activity [sequence alignment: PMID 14611657]
Other statements:
- Or1ak2 (located in membrane) [sequence alignment: PMID 14611657]